SHMT2+SLC6A9
Organism: Homo sapiens

Receptors in cell-cell communication lists:
1. GLRA1+GLRB: listed by OmniPath ligrecextra; PMID 9131721
2. GLRA2 (Glycine receptor subunit alpha-2): listed by OmniPath ligrecextra